LtbR regulon
Brachybacterium faecium DSM 4810, RegPrecise 3

Biological process: Leucine biosynthesis
Regulator family: IclR
Regulator locus tag: Bfae_18570
Regulog: LtbR - Micrococcineae
Regulator type: Transcription factor
Regulation mode: repressor
Size: 3 genes in 2 operons
Method: comparative genomics reconstruction; positions are relative to the first gene's start codon

Regulated operons:
- ltbR. Site: CGTCTCACAAAACAAGACG at -32 (score 5.1). Genes: ltbR (Bfae_18570): Leucine and tryptophan biosynthesis transcriptional regulator LtbR, IclR family.
- leuC-leuD. Site: CGTCTTGTTTTGTGAGACG at -129 (score 5.1). Genes: leuC (Bfae_18560): 3-isopropylmalate dehydratase large subunit (EC 4.2.1.33); leuD (Bfae_18550): 3-isopropylmalate dehydratase small subunit (EC 4.2.1.33).
